(3R)-hydroxytetradecanoyl-[ACP] = (2E)-tetradecenoyl-[ACP] + H2O
Rhea reaction RHEA:41892

Left side:
- (3R)-hydroxytetradecanoyl-[ACP]: GENERIC:9646; reactive part O-(S-3R-hydroxytetradecanoylpantetheine-4'-phosphoryl)-L-serine residue (CHEBI:78474)
Right side:
- (2E)-tetradecenoyl-[ACP]: GENERIC:9647; reactive part O-(S-2E-tetradecenoylpantetheine-4'-phosphoryl)-L-serine residue (CHEBI:78475)
- H2O [water]: CHEBI:15377; formula H2O, charge 0; SMILES O
Reaction SMILES (left to right): *N[C@@H](COP(=O)([O-])OCC(C)(C)[C@@H](O)C(=O)NCCC(=O)NCCSC(=O)C[C@H](O)CCCCCCCCCCC)C(*)=O>>*N[C@@H](COP(=O)([O-])OCC(C)(C)[C@@H](O)C(=O)NCCC(=O)NCCSC(=O)/C=C/CCCCCCCCCCC)C(*)=O.[H]O[H]
Status: approved, chemically balanced.
Gene Ontology function: GO:0019171 (3R)-hydroxyacyl-[acyl-carrier-protein] dehydratase activity
Cross-references: EcoCyc RXN-9537; MetaCyc RXN-9537; KEGG R04568
Specific form of: a (3R)-hydroxyacyl-[ACP] = a (2E)-enoyl-[ACP] + H2O (RHEA:13097)

Enzymes curated in Swiss-Prot (7 proteins, 6 organisms):
- Escherichia coli (strain K12): fabA, 3-hydroxydecanoyl-[acyl-carrier-protein] dehydratase (P0A6Q3; physiological direction left-to-right; experimental; PMID:8910376); fabZ, 3-hydroxyacyl-[acyl-carrier-protein] dehydratase FabZ (P0A6Q6; physiological direction left-to-right; experimental; PMID:7806516, PMID:8910376)
- Homo sapiens (Human): FASN, Fatty acid synthase (P49327; physiological direction left-to-right; experimental; PMID:7567999, PMID:8962082, PMID:9356448)
- Bos taurus (Bovine): FASN, Fatty acid synthase (Q71SP7; physiological direction left-to-right; curator inference; PMID:16772574)
- Gallus gallus (Chicken): FASN, Fatty acid synthase (P12276; physiological direction left-to-right; by similarity)
- Mus musculus (Mouse): Fasn, Fatty acid synthase (P19096; physiological direction left-to-right; by similarity)
- Rattus norvegicus (Rat): Fasn, Fatty acid synthase (P12785; physiological direction left-to-right; by similarity)

Literature: PMID:7567999, PMID:7806516, PMID:9356448, PMID:8910376, PMID:8962082
